(GalNAc)2 (GlcA)1 (LIdoA)1 (S)2
KEGG glycan G13042

Properties
* Mass: 936.8
* Composition: (GalNAc)2 (GlcA)1 (LIdoA)1 (S)2

Pathways
* Glycosaminoglycan degradation (map00531)
* Metabolic pathways (map01100)

Modules
* Dermatan sulfate degradation (M00076)

Cross-references
* GlyTouCan: G91199CQ
* JCGGDB: JCGG-STR016158
